MNXR206117: reaction in the MetaNetX namespace

Reaction: H(+) (MNXM1) [side 1] + nicotinamide (MNXM216) [side 1] + ADP (MNXM40333) [side 1] + phosphate (MNXM9) [side 1] = nicotinamide (MNXM216) [side 2] + ATP (MNXM3) [side 1] + H2O (WATER) [side 1]
Mass and charge balanced. Transport between compartments.
Compounds:
- H(+) (MNXM1; mnx:PROTON), H, charge 1, SMILES [H+]
- nicotinamide (MNXM216; chebi:17154), C6H6N2O, charge 0, SMILES NC(=O)C1=CC=CN=C1
- ADP (MNXM40333; chebi:456216), C10H12N5O10P2, charge -3, SMILES NC1=NC=NC2=C1N=CN2[C@@H]1O[C@H](COP(=O)([O-])OP(=O)([O-])[O-])[C@@H](O)[C@H]1O
- phosphate (MNXM9; chebi:43474), HO4P, charge -2, SMILES [H]OP(=O)([O-])[O-]
- ATP (MNXM3; chebi:30616), C10H12N5O13P3, charge -4, SMILES NC1=NC=NC2=C1N=CN2[C@@H]1O[C@H](COP(=O)([O-])OP(=O)([O-])OP(=O)([O-])[O-])[C@@H](O)[C@H]1O
- H2O (WATER; mnx:WATER), H2O, charge 0, SMILES [H]O[H]

The same reaction in each source database:
- VMH NCAMabc: Water [cytosol] + ATP [cytosol] + Nicotinamide [extracellular] => h [cytosol] + ADP [cytosol] + hydrogenphosphate [cytosol] + Nicotinamide [cytosol]
- VMH NCAMabcpp: Water [cytosol] + ATP [cytosol] + Nicotinamide [periplasm] => h [cytosol] + ADP [cytosol] + hydrogenphosphate [cytosol] + Nicotinamide [cytosol]
